Irf8: innate immunity interactions
Curated in InnateDB. Organism: Mus musculus.

5031414D18Rik interacts with Irf8 (physical association; 5031414D18Rik dna). chromatin immunoprecipitation array, macrophage, ascites, PMID 21731497
Abcd1 interacts with Irf8 (physical association; Abcd1 dna). chromatin immunoprecipitation array, macrophage, ascites, PMID 21731497
Abcg3 interacts with Irf8 (physical association; Abcg3 dna). chromatin immunoprecipitation array, macrophage, ascites, PMID 21731497
Abhd14b interacts with Irf8 (physical association; Abhd14b dna). chromatin immunoprecipitation array, macrophage, ascites, PMID 21731497
Abhd2 interacts with Irf8 (physical association; Abhd2 dna). chromatin immunoprecipitation array, macrophage, ascites, PMID 21731497
Acvr2a interacts with Irf8 (physical association; Acvr2a dna). chromatin immunoprecipitation array, macrophage, ascites, PMID 21731497
Adamts2 interacts with Irf8 (physical association; Adamts2 dna). chromatin immunoprecipitation array, macrophage, ascites, PMID 21731497
Adck5 interacts with Irf8 (physical association; Adck5 dna). chromatin immunoprecipitation array, macrophage, ascites, PMID 21731497
Add2 interacts with Irf8 (physical association; Add2 dna). chromatin immunoprecipitation array, macrophage, ascites, PMID 21731497
Aicda interacts with Irf8 (transcriptional regulation; Aicda dna). chromatin immunoprecipitation assays, B cell, follicular lymphoma cell, PMID 16380510
Aif1 interacts with Irf8 (physical association; Aif1 dna). chromatin immunoprecipitation array, macrophage, ascites, PMID 21731497
Alg9 interacts with Irf8 (physical association; Alg9 dna). chromatin immunoprecipitation array, macrophage, ascites, PMID 21731497
Amica1 interacts with Irf8 (physical association; Amica1 dna). chromatin immunoprecipitation array, macrophage, ascites, PMID 21731497
Arg1 interacts with Irf8 (physical association; Arg1 dna). chromatin immunoprecipitation assay, macrophage, ascites, PMID 21757649
Arhgap22 interacts with Irf8 (physical association; Arhgap22 dna). chromatin immunoprecipitation array, macrophage, ascites, PMID 21731497
Asgr2 interacts with Irf8 (physical association; Asgr2 dna). chromatin immunoprecipitation array, macrophage, ascites, PMID 21731497
Atf6b interacts with Irf8 (physical association; Atf6b dna). chromatin immunoprecipitation array, macrophage, ascites, PMID 21731497
Atrx interacts with Irf8 (physical association; Atrx dna). chromatin immunoprecipitation array, macrophage, ascites, PMID 21731497
Bcl2 interacts with Irf8 (physical association; Irf8 dna, Bcl2 dna). electrophoretic mobility supershift assay, lymphocyte, bone marrow cell line, PMID 14656881
Bcl6 interacts with Irf8 (physical association; Irf8 dna, Bcl6 dna). chromatin immunoprecipitation assays, B cell, follicular lymphoma cell, PMID 19648273
Bcl6 interacts with Irf8 (transcriptional regulation; Bcl6 dna). chromatin immunoprecipitation assays, B cell, follicular lymphoma cell, PMID 16380510
Bco2 interacts with Irf8 (physical association; Bco2 dna). chromatin immunoprecipitation array, macrophage, ascites, PMID 21731497
CCNB1 interacts with Irf8 (physical association; CCNB1 dna). electrophoretic mobility supershift assay, macrophage, ascites, PMID 11359842
Cab39l interacts with Irf8 (physical association; Cab39l dna). chromatin immunoprecipitation array, macrophage, ascites, PMID 21731497
Capza2 interacts with Irf8 (physical association; Capza2 dna). chromatin immunoprecipitation array, macrophage, ascites, PMID 21731497
Carhsp1 interacts with Irf8 (physical association; Carhsp1 dna). chromatin immunoprecipitation array, macrophage, ascites, PMID 21731497
Casp1 interacts with Irf8 (physical association; Casp1 dna). chromatin immunoprecipitation array, macrophage, ascites, PMID 21731497
Cbl interacts with Irf8 (physical association; Cbl dna). chromatin immunoprecipitation array, macrophage, ascites, PMID 21731497
Cbwd1 interacts with Irf8 (physical association; Cbwd1 dna). chromatin immunoprecipitation array, macrophage, ascites, PMID 21731497
Ccdc106 interacts with Irf8 (physical association; Ccdc106 dna). chromatin immunoprecipitation array, macrophage, ascites, PMID 21731497
Ccdc109b interacts with Irf8 (physical association; Ccdc109b dna). chromatin immunoprecipitation array, macrophage, ascites, PMID 21731497
Cd274 interacts with Irf8 (physical association; Cd274 dna). chromatin immunoprecipitation array, macrophage, ascites, PMID 21731497
Cd53 interacts with Irf8 (physical association; Cd53 dna). chromatin immunoprecipitation array, macrophage, ascites, PMID 21731497
Cd68 interacts with Irf8 (physical association; Cd68 dna). chromatin immunoprecipitation array, macrophage, ascites, PMID 21731497
Cd74 interacts with Irf8 (physical association; Cd74 dna). chromatin immunoprecipitation array, macrophage, ascites, PMID 21731497
Cdc26 interacts with Irf8 (physical association; Cdc26 dna). chromatin immunoprecipitation array, macrophage, ascites, PMID 21731497
Cdc42se1 interacts with Irf8 (physical association; Cdc42se1 dna). chromatin immunoprecipitation array, macrophage, ascites, PMID 21731497
Cdca7 interacts with Irf8 (physical association; Cdca7 dna). chromatin immunoprecipitation array, macrophage, ascites, PMID 21731497
Cdkn2b interacts with Irf8 (transcriptional regulation; Cdkn2b dna). chromatin immunoprecipitation assays, myeloblast, myelocytic leukemia cell line, PMID 14976051
Cenpj interacts with Irf8 (physical association; Cenpj dna). chromatin immunoprecipitation array, macrophage, ascites, PMID 21731497
Chi3l4 interacts with Irf8 (physical association; Chi3l4 dna). chromatin immunoprecipitation array, macrophage, ascites, PMID 21731497
Ciita interacts with Irf8 (physical association; Ciita dna). chromatin immunoprecipitation assay, mast cell, bone marrow, PMID 21321116
Clec4n interacts with Irf8 (physical association; Clec4n dna). chromatin immunoprecipitation array, macrophage, ascites, PMID 21731497
Clec9a interacts with Irf8 (physical association; Clec9a dna). chromatin immunoprecipitation array, macrophage, ascites, PMID 21731497
Cln8 interacts with Irf8 (physical association; Cln8 dna). chromatin immunoprecipitation array, macrophage, ascites, PMID 21731497
Clspn interacts with Irf8 (physical association; Clspn dna). chromatin immunoprecipitation array, macrophage, ascites, PMID 21731497
Complex of 20 interactors (physical association). pull down, B cell, B-lymphoma cell line, PMID 21186367
Complex of 3 interactors (physical association). anti bait coimmunoprecipitation, macrophage, ascites, PMID 16707500
Complex of 3 interactors (transcriptional regulation; Cdkn2b dna). electrophoretic mobility shift assay, myeloblast, myelocytic leukemia cell line, PMID 14976051
Complex of 3 interactors (transcriptional regulation; Nos2 dna). electrophoretic mobility supershift assay, macrophage, bone marrow, PMID 12429737
Cotl1 interacts with Irf8 (physical association; Cotl1 dna). chromatin immunoprecipitation array, macrophage, ascites, PMID 21731497
Cox18 interacts with Irf8 (physical association; Cox18 dna). chromatin immunoprecipitation array, macrophage, ascites, PMID 21731497
Cox7b interacts with Irf8 (physical association; Cox7b dna). chromatin immunoprecipitation array, macrophage, ascites, PMID 21731497
Csf3r interacts with Irf8 (physical association; Csf3r dna). chromatin immunoprecipitation array, macrophage, ascites, PMID 21731497
Ctla4 interacts with Irf8 (physical association; Ctla4 dna). electrophoretic mobility supershift assay, epithelial cell, embryonic kidney cell line, PMID 22983707
Ctps2 interacts with Irf8 (physical association; Ctps2 dna). chromatin immunoprecipitation array, macrophage, ascites, PMID 21731497
Cts3 interacts with Irf8 (physical association; Irf8 dna, Cts3 dna). chromatin immunoprecipitation assays, myeloid progenitor cell, PMID 15947094
Ctsb interacts with Irf8 (physical association; Ctsb dna). chromatin immunoprecipitation array, macrophage, ascites, PMID 21731497
Ctss interacts with Irf8 (physical association; Ctss dna). chromatin immunoprecipitation array, macrophage, ascites, PMID 21731497
Cxcl9 interacts with Irf8 (physical association; Cxcl9 dna). chromatin immunoprecipitation assay, microglial cell, brain, PMID 20585034
Cybb interacts with Irf8 (physical association; Cybb dna). chromatin immunoprecipitation array, macrophage, ascites, PMID 21731497
Cyp46a1 interacts with Irf8 (physical association; Cyp46a1 dna). chromatin immunoprecipitation array, macrophage, ascites, PMID 21731497
Cyp4f18 interacts with Irf8 (physical association; Cyp4f18 dna). chromatin immunoprecipitation array, macrophage, ascites, PMID 21731497
Dab2 interacts with Irf8 (physical association; Dab2 dna). affinity chromatography technology, macrophage, spleen, PMID 11823414
Dapp1 interacts with Irf8 (physical association; Dapp1 dna). chromatin immunoprecipitation array, macrophage, ascites, PMID 21731497
Dennd2a interacts with Irf8 (physical association; Dennd2a dna). chromatin immunoprecipitation array, macrophage, ascites, PMID 21731497
Dennd4b interacts with Irf8 (physical association; Dennd4b dna). chromatin immunoprecipitation array, macrophage, ascites, PMID 21731497
Dmpk interacts with Irf8 (physical association; Dmpk dna). chromatin immunoprecipitation array, macrophage, ascites, PMID 21731497
Dnalc1 interacts with Irf8 (physical association; Dnalc1 dna). chromatin immunoprecipitation array, macrophage, ascites, PMID 21731497
Dtx3l interacts with Irf8 (physical association; Dtx3l dna). chromatin immunoprecipitation array, macrophage, ascites, PMID 21731497
ETV6 interacts with Irf8 (physical association). pull down, PMID 12370291
Ebf1 interacts with Irf8 (transcriptional regulation; Ebf1 dna). chromatin immunoprecipitation assays, B cell, follicular lymphoma cell, PMID 18799728
Ehd1 interacts with Irf8 (physical association; Ehd1 dna). chromatin immunoprecipitation array, macrophage, ascites, PMID 21731497
Eif2s1 interacts with Irf8 (physical association; Eif2s1 dna). chromatin immunoprecipitation array, macrophage, ascites, PMID 21731497
Eif4enif1 interacts with Irf8 (physical association; Eif4enif1 dna). chromatin immunoprecipitation array, macrophage, ascites, PMID 21731497
Elf4 interacts with Irf8 (physical association; Elf4 dna). chromatin immunoprecipitation array, macrophage, ascites, PMID 21731497
Elp3 interacts with Irf8 (physical association; Elp3 dna). chromatin immunoprecipitation array, macrophage, ascites, PMID 21731497
En2 interacts with Irf8 (physical association; En2 dna). chromatin immunoprecipitation array, macrophage, ascites, PMID 21731497
Entpd1 interacts with Irf8 (physical association; Entpd1 dna). chromatin immunoprecipitation array, macrophage, ascites, PMID 21731497
Erap1 interacts with Irf8 (physical association; Erap1 dna). chromatin immunoprecipitation array, macrophage, ascites, PMID 21731497
Ercc6l interacts with Irf8 (physical association; Ercc6l dna). chromatin immunoprecipitation array, macrophage, ascites, PMID 21731497
Etv3 interacts with Irf8 (physical association; Etv3 dna). chromatin immunoprecipitation array, macrophage, ascites, PMID 21731497
Etv6 interacts with Irf8 (physical association). mass spectrometry studies of complexes, PMID 17579016
Fam117b interacts with Irf8 (physical association; Fam117b dna). chromatin immunoprecipitation array, macrophage, ascites, PMID 21731497
Fas interacts with Irf8 (physical association; Fas dna). chromatin immunoprecipitation assays, dendritic cell, sarcoma cell, PMID 17878376
Fastkd3 interacts with Irf8 (physical association; Fastkd3 dna). chromatin immunoprecipitation array, macrophage, ascites, PMID 21731497
Fopnl interacts with Irf8 (physical association; Fopnl dna). chromatin immunoprecipitation array, macrophage, ascites, PMID 21731497
Frem2 interacts with Irf8 (physical association; Frem2 dna). chromatin immunoprecipitation array, macrophage, ascites, PMID 21731497
Ftl1 interacts with Irf8 (physical association; Ftl1 dna). chromatin immunoprecipitation array, macrophage, ascites, PMID 21731497
Gbp5 interacts with Irf8 (physical association; Gbp5 dna). affinity chromatography technology, macrophage, ascites, PMID 12537697
Gda interacts with Irf8 (physical association; Gda dna). chromatin immunoprecipitation array, macrophage, ascites, PMID 21731497
Gimap6 interacts with Irf8 (physical association; Gimap6 dna). chromatin immunoprecipitation array, macrophage, ascites, PMID 21731497
Gins3 interacts with Irf8 (physical association; Gins3 dna). chromatin immunoprecipitation array, macrophage, ascites, PMID 21731497
Gpr150 interacts with Irf8 (physical association; Gpr150 dna). chromatin immunoprecipitation array, macrophage, ascites, PMID 21731497
Gpr18 interacts with Irf8 (physical association; Gpr18 dna). chromatin immunoprecipitation array, macrophage, ascites, PMID 21731497
Gpr68 interacts with Irf8 (physical association; Gpr68 dna). chromatin immunoprecipitation array, macrophage, ascites, PMID 21731497
Gpr88 interacts with Irf8 (physical association; Gpr88 dna). chromatin immunoprecipitation array, macrophage, ascites, PMID 21731497
Gripap1 interacts with Irf8 (physical association; Gripap1 dna). chromatin immunoprecipitation array, macrophage, ascites, PMID 21731497
H2-Q10 interacts with Irf8 (physical association; H2-Q10 dna). chromatin immunoprecipitation array, macrophage, ascites, PMID 21731497
H2-T24 interacts with Irf8 (physical association; H2-T24 dna). chromatin immunoprecipitation array, macrophage, ascites, PMID 21731497
Hax1 interacts with Irf8 (physical association; Hax1 dna). chromatin immunoprecipitation array, macrophage, ascites, PMID 21731497
Helb interacts with Irf8 (physical association; Helb dna). chromatin immunoprecipitation array, macrophage, ascites, PMID 21731497
Hexa interacts with Irf8 (physical association; Hexa dna). chromatin immunoprecipitation array, macrophage, ascites, PMID 21731497
Hk3 interacts with Irf8 (physical association; Hk3 dna). chromatin immunoprecipitation array, macrophage, ascites, PMID 21731497
Hmox1 interacts with Irf8 (physical association; Hmox1 dna). chromatin immunoprecipitation array, macrophage, ascites, PMID 21731497
Hoxa1 interacts with Irf8 (physical association; Hoxa1 dna). chromatin immunoprecipitation array, macrophage, ascites, PMID 21731497
Hoxc10 interacts with Irf8 (physical association; Hoxc10 dna). chromatin immunoprecipitation array, macrophage, ascites, PMID 21731497
Hrh4 interacts with Irf8 (physical association; Hrh4 dna). chromatin immunoprecipitation array, macrophage, ascites, PMID 21731497
Hsd17b4 interacts with Irf8 (physical association; Hsd17b4 dna). chromatin immunoprecipitation array, macrophage, ascites, PMID 21731497
Hsp90ab1 interacts with Irf8 (physical association; Hsp90ab1 dna). chromatin immunoprecipitation array, macrophage, ascites, PMID 21731497
Htatip2 interacts with Irf8 (physical association; Htatip2 dna). chromatin immunoprecipitation array, macrophage, ascites, PMID 21731497
Htr2c interacts with Irf8 (physical association; Htr2c dna). chromatin immunoprecipitation array, macrophage, ascites, PMID 21731497
Htt interacts with Irf8 (physical association; Htt dna). chromatin immunoprecipitation array, macrophage, ascites, PMID 21731497
IL12B interacts with Irf8 (transcriptional regulation). affinity chromatography technology, macrophage, ascites, PMID 10861061
IRF1 interacts with Irf8 (physical association). electrophoretic mobility shift assay, lymphocyte, PMID 8197182
IRF1 physically interacts with Irf8 (physical interaction). anti bait coimmunoprecipitation, PMID 8197182
IRF2 interacts with Irf8 (physical association). electrophoretic mobility shift assay, lymphocyte, PMID 8197182
IRF2 physically interacts with Irf8 (physical interaction). anti bait coimmunoprecipitation, PMID 8197182
Ide interacts with Irf8 (physical association; Ide dna). chromatin immunoprecipitation array, macrophage, ascites, PMID 21731497
Ido1 interacts with Irf8 (physical association; Ido1 dna). chromatin immunoprecipitation assay, dendritic cell, PMID 21804557
Ifih1 interacts with Irf8 (physical association; Ifih1 dna). chromatin immunoprecipitation array, macrophage, ascites, PMID 21731497
Ifna4 interacts with Irf8 (physical association; Ifna4 dna). chromatin immunoprecipitation assays, dendritic cell, PMID 17702615; chromatin immunoprecipitation assays, dendritic cell, bone marrow, PMID 18055870
Ifnb1 interacts with Irf8 (physical association; Ifnb1 dna). chromatin immunoprecipitation assays, dendritic cell, PMID 17702615; chromatin immunoprecipitation array, macrophage, ascites, PMID 21731497
Il12b interacts with Irf8 (physical association; Il12b dna). electrophoretic mobility supershift assay, macrophage, ascites, PMID 12876285; affinity chromatography technology, macrophage, ascites, PMID 12876285; chromatin immunoprecipitation assays, macrophage, ascites, PMID 12876285; unspecified method, PMID 12876285; unspecified method, PMID 12517966; affinity chromatography technology, macrophage, ascites, PMID 19487420; chromatin immunoprecipitation assays, dendritic cell, bone marrow, PMID 18055870; affinity chromatography technology, macrophage, ascites, PMID 12417340
Il18 interacts with Irf8 (physical association; Irf8 dna, Il18 dna). unspecified method, PMID 15850451; electrophoretic mobility supershift assay, macrophage, ascites, PMID 10975835
Il18r1 interacts with Irf8 (physical association; Il18r1 dna). chromatin immunoprecipitation array, macrophage, ascites, PMID 21731497
Il6ra interacts with Irf8 (physical association; Il6ra dna). chromatin immunoprecipitation array, macrophage, ascites, PMID 21731497
Ints12 interacts with Irf8 (physical association; Ints12 dna). chromatin immunoprecipitation array, macrophage, ascites, PMID 21731497
Irf1 interacts with Irf8 (physical association). coimmunoprecipitation, macrophage, ascites, PMID 15489234; anti bait coimmunoprecipitation, macrophage, ascites, PMID 19487420
Irf1 interacts with Irf8 (physical association; Irf1 dna). coimmunoprecipitation, macrophage, ascites, PMID 15489234; anti bait coimmunoprecipitation, macrophage, ascites, PMID 19487420
Irf1 interacts with Irf8 (physical association; Irf8 dna). electrophoretic mobility supershift assay, lens, PMID 10364426
Irf1 physically interacts with Irf8 (physical interaction). coimmunoprecipitation, macrophage, ascites, PMID 12429737; bimolecular fluorescence complementation, fibroblast, PMID 16183743
Irf5 interacts with Irf8 (physical association; Irf5 dna). chromatin immunoprecipitation array, macrophage, ascites, PMID 21731497
Irf8 interacts with Akap1 (physical association; Akap1 dna). chromatin immunoprecipitation array, macrophage, ascites, PMID 21731497
Irf8 interacts with Ankrd42 (physical association; Ankrd42 dna). chromatin immunoprecipitation array, macrophage, ascites, PMID 21731497
Irf8 interacts with Atp6v0a1 (physical association; Atp6v0a1 dna). chromatin immunoprecipitation array, macrophage, ascites, PMID 21731497
Irf8 interacts with Btc (physical association; Btc dna). chromatin immunoprecipitation array, macrophage, ascites, PMID 21731497
Irf8 interacts with Ccl5 (physical association; Ccl5 dna). chromatin immunoprecipitation assays, peritoneal macrophage, peritoneum, PMID 16707500
Irf8 interacts with Ccl5 (transcriptional regulation; Ccl5 dna). affinity chromatography technology, macrophage, ascites, PMID 16707500
Irf8 interacts with Ccl6 (physical association; Ccl6 dna). chromatin immunoprecipitation array, macrophage, ascites, PMID 21731497
Irf8 interacts with Cnp (physical association; Cnp dna). chromatin immunoprecipitation array, macrophage, ascites, PMID 21731497
Irf8 interacts with Cript (physical association; Cript dna). chromatin immunoprecipitation array, macrophage, ascites, PMID 21731497
Irf8 interacts with Cst3 (physical association; Cst3 dna). chromatin immunoprecipitation assays, myeloid progenitor cell, PMID 15947094; chromatin immunoprecipitation assay, dendritic cell, bone marrow-derived dendritic cell, PMID 24362890
Irf8 interacts with Cst3 (physical association; Irf8 dna, Cst3 dna). chromatin immunoprecipitation assays, myeloid progenitor cell, PMID 15947094; chromatin immunoprecipitation assay, dendritic cell, bone marrow-derived dendritic cell, PMID 24362890
Irf8 interacts with Ctsd (physical association; Ctsd dna). chromatin immunoprecipitation array, macrophage, ascites, PMID 21731497
Irf8 interacts with Dctn5 (physical association; Dctn5 dna). chromatin immunoprecipitation array, macrophage, ascites, PMID 21731497
Irf8 interacts with Dido1 (physical association; Dido1 dna). chromatin immunoprecipitation array, macrophage, ascites, PMID 21731497
Irf8 interacts with Dtx2 (physical association; Dtx2 dna). chromatin immunoprecipitation array, macrophage, ascites, PMID 21731497
Irf8 interacts with Erp29 (physical association; Erp29 dna). chromatin immunoprecipitation array, macrophage, ascites, PMID 21731497
Irf8 interacts with Flt3l (physical association; Flt3l dna). chromatin immunoprecipitation array, macrophage, ascites, PMID 21731497
Irf8 interacts with Fpgt (physical association; Fpgt dna). chromatin immunoprecipitation array, macrophage, ascites, PMID 21731497
Irf8 interacts with Gbp2 (physical association; Gbp2 dna). chromatin immunoprecipitation array, macrophage, ascites, PMID 21731497
Irf8 interacts with Gbp3 (physical association; Gbp3 dna). chromatin immunoprecipitation array, macrophage, ascites, PMID 21731497
Irf8 interacts with Gbp6 (physical association; Gbp6 dna). chromatin immunoprecipitation array, macrophage, ascites, PMID 21731497
Irf8 interacts with Golt1b (physical association; Golt1b dna). chromatin immunoprecipitation array, macrophage, ascites, PMID 21731497
Irf8 interacts with Grn (physical association; Grn dna). chromatin immunoprecipitation array, macrophage, ascites, PMID 21731497
Irf8 interacts with H2-DMb1 (physical association; H2-DMb1 dna). chromatin immunoprecipitation array, macrophage, ascites, PMID 21731497
Irf8 interacts with Hmgcl (physical association; Hmgcl dna). chromatin immunoprecipitation array, macrophage, ascites, PMID 21731497
Irf8 interacts with Ifi35 (physical association; Ifi35 dna). chromatin immunoprecipitation array, macrophage, ascites, PMID 21731497
Irf8 interacts with Ifitm6 (physical association; Ifitm6 dna). chromatin immunoprecipitation array, macrophage, ascites, PMID 21731497
Irf8 interacts with Il27 (physical association; Il27 dna). chromatin immunoprecipitation assay, peritoneal macrophage, peritoneum, PMID 20435892
Irf8 interacts with Itpka (physical association; Itpka dna). chromatin immunoprecipitation array, macrophage, ascites, PMID 21731497
Irf8 interacts with Lbr (physical association; Lbr dna). chromatin immunoprecipitation array, macrophage, ascites, PMID 21731497
Irf8 interacts with Mmd (physical association; Mmd dna). chromatin immunoprecipitation array, macrophage, ascites, PMID 21731497
Irf8 interacts with Mnt (physical association; Mnt dna). chromatin immunoprecipitation array, macrophage, ascites, PMID 21731497
Irf8 interacts with Mst1r (physical association; Mst1r dna). chromatin immunoprecipitation array, macrophage, ascites, PMID 21731497
Irf8 interacts with Myo1c (physical association; Myo1c dna). chromatin immunoprecipitation array, macrophage, ascites, PMID 21731497
Irf8 interacts with Ncf1 (physical association; Ncf1 dna). chromatin immunoprecipitation array, macrophage, ascites, PMID 21731497
Irf8 interacts with Nckipsd (physical association; Nckipsd dna). chromatin immunoprecipitation array, macrophage, ascites, PMID 21731497
Irf8 interacts with Necap2 (physical association; Necap2 dna). chromatin immunoprecipitation array, macrophage, ascites, PMID 21731497
Irf8 interacts with Nf1 (physical association; Nf1 dna). chromatin immunoprecipitation assays, myeloid cell, bone marrow, PMID 15371411
Irf8 interacts with Olfr303 (physical association; Olfr303 dna). chromatin immunoprecipitation array, macrophage, ascites, PMID 21731497
Irf8 interacts with Olfr768 (physical association; Olfr768 dna). chromatin immunoprecipitation array, macrophage, ascites, PMID 21731497
Irf8 interacts with Olfr812 (physical association; Olfr812 dna). chromatin immunoprecipitation array, macrophage, ascites, PMID 21731497
Irf8 interacts with Pdha2 (physical association; Pdha2 dna). chromatin immunoprecipitation array, macrophage, ascites, PMID 21731497
Irf8 interacts with Pgm2l1 (physical association; Pgm2l1 dna). chromatin immunoprecipitation array, macrophage, ascites, PMID 21731497
Irf8 interacts with Ppp1r9b (physical association; Ppp1r9b dna). chromatin immunoprecipitation array, macrophage, ascites, PMID 21731497
Irf8 interacts with Prcp (physical association; Prcp dna). chromatin immunoprecipitation array, macrophage, ascites, PMID 21731497
Irf8 interacts with Psme2 (physical association; Psme2 dna). chromatin immunoprecipitation array, macrophage, ascites, PMID 21731497
Irf8 interacts with Recql5 (physical association; Recql5 dna). chromatin immunoprecipitation array, macrophage, ascites, PMID 21731497
Irf8 interacts with Rgs2 (physical association; Rgs2 dna). chromatin immunoprecipitation array, macrophage, ascites, PMID 21731497
Irf8 interacts with Rnf114 (physical association; Rnf114 dna). chromatin immunoprecipitation array, macrophage, ascites, PMID 21731497
Irf8 interacts with Slfn8 (physical association; Slfn8 dna). chromatin immunoprecipitation array, macrophage, ascites, PMID 21731497
Irf8 interacts with Spop (physical association; Spop dna). chromatin immunoprecipitation array, macrophage, ascites, PMID 21731497
Irf8 interacts with Tgfb2 (physical association; Tgfb2 dna). chromatin immunoprecipitation array, macrophage, ascites, PMID 21731497
Irf8 interacts with Tm6sf1 (physical association; Tm6sf1 dna). chromatin immunoprecipitation array, macrophage, ascites, PMID 21731497
Irf8 interacts with Tpst1 (physical association; Tpst1 dna). chromatin immunoprecipitation array, macrophage, ascites, PMID 21731497
Irf8 interacts with Trim21 (physical association). anti bait coimmunoprecipitation, macrophage, ascites, PMID 17579016; mass spectrometry studies of complexes, PMID 17579016
Irf8 interacts with Uba7 (physical association; Uba7 dna). chromatin immunoprecipitation array, macrophage, ascites, PMID 21731497
Irf8 interacts with Ucp2 (physical association; Ucp2 dna). chromatin immunoprecipitation array, macrophage, ascites, PMID 21731497
Irf8 interacts with Usf1 (physical association; Usf1 dna). chromatin immunoprecipitation array, macrophage, ascites, PMID 21731497
Irf8 interacts with Vezf1 (physical association; Vezf1 dna). chromatin immunoprecipitation array, macrophage, ascites, PMID 21731497
Irf8 interacts with Xcr1 (physical association; Xcr1 dna). chromatin immunoprecipitation array, macrophage, ascites, PMID 21731497
Irf8 interacts with Xdh (physical association; Xdh dna). chromatin immunoprecipitation array, macrophage, ascites, PMID 21731497
Irf8 interacts with Xpo6 (physical association; Xpo6 dna). chromatin immunoprecipitation array, macrophage, ascites, PMID 21731497
Irf8 interacts with Zfx (physical association; Zfx dna). chromatin immunoprecipitation array, macrophage, ascites, PMID 21731497
Irf8 physically interacts with Nos2 (physical interaction; Nos2 dna). electrophoretic mobility supershift assay, macrophage, ascites, PMID 12429737; chromatin immunoprecipitation assays, macrophage, ascites, PMID 12429737
Irgm1 interacts with Irf8 (physical association; Irgm1 dna). chromatin immunoprecipitation array, macrophage, ascites, PMID 21731497
Irx3 interacts with Irf8 (physical association; Irx3 dna). chromatin immunoprecipitation array, macrophage, ascites, PMID 21731497
Irx5 interacts with Irf8 (physical association; Irx5 dna). chromatin immunoprecipitation array, macrophage, ascites, PMID 21731497
Iscu interacts with Irf8 (physical association; Iscu dna). chromatin immunoprecipitation array, macrophage, ascites, PMID 21731497
Isg15 interacts with Irf8 (physical association; Irf8 dna, Isg15 dna). electrophoretic mobility supershift assay, myeloid progenitor cell, PMID 10981959
Isg20 interacts with Irf8 (physical association; Isg20 dna). chromatin immunoprecipitation array, macrophage, ascites, PMID 21731497
Itga5 interacts with Irf8 (physical association; Itga5 dna). chromatin immunoprecipitation array, macrophage, ascites, PMID 21731497
Jdp2 interacts with Irf8 (physical association; Jdp2 dna). chromatin immunoprecipitation array, macrophage, ascites, PMID 21731497
Khnyn interacts with Irf8 (physical association; Khnyn dna). chromatin immunoprecipitation array, macrophage, ascites, PMID 21731497
Kif27 interacts with Irf8 (physical association; Kif27 dna). chromatin immunoprecipitation array, macrophage, ascites, PMID 21731497
Klf7 interacts with Irf8 (physical association; Klf7 dna). chromatin immunoprecipitation array, macrophage, ascites, PMID 21731497
Klri2 interacts with Irf8 (physical association; Klri2 dna). chromatin immunoprecipitation array, macrophage, ascites, PMID 21731497
Kynu interacts with Irf8 (physical association; Kynu dna). chromatin immunoprecipitation array, macrophage, ascites, PMID 21731497
Lamp1 interacts with Irf8 (physical association; Lamp1 dna). chromatin immunoprecipitation array, macrophage, ascites, PMID 21731497
Ldhc interacts with Irf8 (physical association; Ldhc dna). chromatin immunoprecipitation array, macrophage, ascites, PMID 21731497
Lig4 interacts with Irf8 (physical association; Lig4 dna). chromatin immunoprecipitation array, macrophage, ascites, PMID 21731497
Lpxn interacts with Irf8 (physical association; Lpxn dna). chromatin immunoprecipitation array, macrophage, ascites, PMID 21731497
Lsg1 interacts with Irf8 (physical association; Lsg1 dna). chromatin immunoprecipitation array, macrophage, ascites, PMID 21731497
Ly86 interacts with Irf8 (physical association; Ly86 dna). chromatin immunoprecipitation array, macrophage, ascites, PMID 21731497
Lyz2 interacts with Irf8 (physical association; Lyz2 dna). chromatin immunoprecipitation array, macrophage, ascites, PMID 21731497
Man2b2 interacts with Irf8 (physical association; Man2b2 dna). chromatin immunoprecipitation array, macrophage, ascites, PMID 21731497
Marcksl1 interacts with Irf8 (physical association; Marcksl1 dna). chromatin immunoprecipitation array, macrophage, ascites, PMID 21731497
Mdm2 interacts with Irf8 (transcriptional regulation; Irf8 dna, Mdm2 dna). chromatin immunoprecipitation assays, B cell, follicular lymphoma cell, PMID 19648273
Mgat1 interacts with Irf8 (physical association; Mgat1 dna). chromatin immunoprecipitation array, macrophage, ascites, PMID 21731497
Mlkl interacts with Irf8 (physical association; Mlkl dna). chromatin immunoprecipitation array, macrophage, ascites, PMID 21731497
Mov10 interacts with Irf8 (physical association; Mov10 dna). chromatin immunoprecipitation array, macrophage, ascites, PMID 21731497
Msh3 interacts with Irf8 (physical association; Msh3 dna). chromatin immunoprecipitation array, macrophage, ascites, PMID 21731497
Mtm1 interacts with Irf8 (physical association; Mtm1 dna). chromatin immunoprecipitation array, macrophage, ascites, PMID 21731497
Mtmr2 interacts with Irf8 (physical association; Mtmr2 dna). chromatin immunoprecipitation array, macrophage, ascites, PMID 21731497
Mx2 interacts with Irf8 (physical association; Mx2 dna). chromatin immunoprecipitation array, macrophage, ascites, PMID 21731497
Mxd1 interacts with Irf8 (physical association; Mxd1 dna). chromatin immunoprecipitation array, macrophage, ascites, PMID 21731497
Myo6 interacts with Irf8 (physical association; Myo6 dna). chromatin immunoprecipitation array, macrophage, ascites, PMID 21731497
N4bp1 interacts with Irf8 (physical association; N4bp1 dna). chromatin immunoprecipitation array, macrophage, ascites, PMID 21731497
NFKB1 interacts with Irf8 (physical association). electrophoretic mobility supershift assay, T cell, T-lymphocyte cell line, PMID 8321202
NR1H3 interacts with Irf8 (physical association). chromatin immunoprecipitation assay, macrophage, ascites, PMID 21757649
Naaa interacts with Irf8 (physical association; Naaa dna). chromatin immunoprecipitation array, macrophage, ascites, PMID 21731497
Nabp1 interacts with Irf8 (physical association; Nabp1 dna). chromatin immunoprecipitation array, macrophage, ascites, PMID 21731497
Napsa interacts with Irf8 (physical association; Napsa dna). chromatin immunoprecipitation array, macrophage, ascites, PMID 21731497
Nat2 interacts with Irf8 (physical association; Nat2 dna). chromatin immunoprecipitation array, macrophage, ascites, PMID 21731497
Nckap1 interacts with Irf8 (physical association; Nckap1 dna). chromatin immunoprecipitation array, macrophage, ascites, PMID 21731497
Nedd4 interacts with Irf8 (physical association; Nedd4 dna). chromatin immunoprecipitation array, macrophage, ascites, PMID 21731497
Nfatc1 interacts with Irf8 (physical association). anti bait coimmunoprecipitation, macrophage, ascites, PMID 12876285; anti tag coimmunoprecipitation, embryonic kidney cell line, PMID 19718038
Nfatc1 interacts with Irf8 (physical association; Irf8 dna). anti bait coimmunoprecipitation, macrophage, ascites, PMID 12876285; anti tag coimmunoprecipitation, embryonic kidney cell line, PMID 19718038
Nlrp3 interacts with Irf8 (physical association; Nlrp3 dna). chromatin immunoprecipitation array, macrophage, ascites, PMID 21731497
Nsd1 interacts with Irf8 (physical association; Nsd1 dna). chromatin immunoprecipitation array, macrophage, ascites, PMID 21731497
Nup160 interacts with Irf8 (physical association; Nup160 dna). chromatin immunoprecipitation array, macrophage, ascites, PMID 21731497
Oasl2 interacts with Irf8 (physical association; Oasl2 dna). chromatin immunoprecipitation array, macrophage, ascites, PMID 21731497
Olfr1230 interacts with Irf8 (physical association; Olfr1230 dna). chromatin immunoprecipitation array, macrophage, ascites, PMID 21731497
Olfr152 interacts with Irf8 (physical association; Olfr152 dna). chromatin immunoprecipitation array, macrophage, ascites, PMID 21731497
Olfr315 interacts with Irf8 (physical association; Olfr315 dna). chromatin immunoprecipitation array, macrophage, ascites, PMID 21731497
Osbpl3 interacts with Irf8 (physical association; Osbpl3 dna). chromatin immunoprecipitation array, macrophage, ascites, PMID 21731497
Otud7b interacts with Irf8 (physical association; Otud7b dna). chromatin immunoprecipitation array, macrophage, ascites, PMID 21731497
Park2 interacts with Irf8 (physical association; Park2 dna). chromatin immunoprecipitation array, macrophage, ascites, PMID 21731497
Parp14 interacts with Irf8 (physical association; Parp14 dna). chromatin immunoprecipitation array, macrophage, ascites, PMID 21731497
Pax5 interacts with Irf8 (transcriptional regulation; Pax5 dna). chromatin immunoprecipitation assays, pro-B cell, PMID 19345119
Pcnxl4 interacts with Irf8 (physical association; Pcnxl4 dna). chromatin immunoprecipitation array, macrophage, ascites, PMID 21731497
Pdlim2 interacts with Irf8 (physical association; Pdlim2 dna). chromatin immunoprecipitation array, macrophage, ascites, PMID 21731497
Pfkp interacts with Irf8 (physical association; Pfkp dna). chromatin immunoprecipitation array, macrophage, ascites, PMID 21731497
Phgdh interacts with Irf8 (physical association; Phgdh dna). chromatin immunoprecipitation array, macrophage, ascites, PMID 21731497
Pld4 interacts with Irf8 (physical association; Pld4 dna). chromatin immunoprecipitation array, macrophage, ascites, PMID 21731497
Plek interacts with Irf8 (physical association; Plek dna). chromatin immunoprecipitation array, macrophage, ascites, PMID 21731497
Pnrc1 interacts with Irf8 (physical association; Pnrc1 dna). chromatin immunoprecipitation array, macrophage, ascites, PMID 21731497
Ppm1k interacts with Irf8 (physical association; Ppm1k dna). chromatin immunoprecipitation array, macrophage, ascites, PMID 21731497
Prss2 interacts with Irf8 (physical association; Prss2 dna). chromatin immunoprecipitation array, macrophage, ascites, PMID 21731497
Psma5 interacts with Irf8 (physical association; Psma5 dna). chromatin immunoprecipitation array, macrophage, ascites, PMID 21731497
Psmb10 interacts with Irf8 (physical association; Psmb10 dna). chromatin immunoprecipitation array, macrophage, ascites, PMID 21731497
Psmb8 interacts with Irf8 (physical association; Psmb8 dna). chromatin immunoprecipitation array, macrophage, ascites, PMID 21731497
Ptprj interacts with Irf8 (physical association; Ptprj dna). chromatin immunoprecipitation array, macrophage, ascites, PMID 21731497
Pxk interacts with Irf8 (physical association; Pxk dna). chromatin immunoprecipitation array, macrophage, ascites, PMID 21731497
Rchy1 interacts with Irf8 (physical association; Rchy1 dna). chromatin immunoprecipitation array, macrophage, ascites, PMID 21731497
Rfx4 interacts with Irf8 (physical association; Rfx4 dna). chromatin immunoprecipitation array, macrophage, ascites, PMID 21731497
Rhpn2 interacts with Irf8 (physical association; Rhpn2 dna). chromatin immunoprecipitation array, macrophage, ascites, PMID 21731497
Rit2 interacts with Irf8 (physical association; Rit2 dna). chromatin immunoprecipitation array, macrophage, ascites, PMID 21731497
Rnf144b interacts with Irf8 (physical association; Rnf144b dna). chromatin immunoprecipitation array, macrophage, ascites, PMID 21731497
Rod1 interacts with Irf8 (physical association; Rod1 dna). chromatin immunoprecipitation array, macrophage, ascites, PMID 21731497
Rtp4 interacts with Irf8 (physical association; Rtp4 dna). chromatin immunoprecipitation array, macrophage, ascites, PMID 21731497
Rxfp4 interacts with Irf8 (physical association; Rxfp4 dna). chromatin immunoprecipitation array, macrophage, ascites, PMID 21731497
S1pr2 interacts with Irf8 (physical association; S1pr2 dna). chromatin immunoprecipitation array, macrophage, ascites, PMID 21731497
STAT1 interacts with Irf8 (physical association; Irf8 dna). electrophoretic mobility supershift assay, epithelial cell, retinal pigment epithelium cell line, PMID 10102295
Serpina9 interacts with Irf8 (physical association; Serpina9 dna). chromatin immunoprecipitation array, macrophage, ascites, PMID 21731497
Sfpi1 interacts with Irf8 (physical association). chromatin immunoprecipitation assays, dendritic cell, spleen, PMID 18799728
Sfpi1 interacts with Irf8 (physical association). coimmunoprecipitation, macrophage, ascites, PMID 21757649
Sfpi1 interacts with Irf8 (physical association; Irf8 dna). chromatin immunoprecipitation assay, dendritic cell, bone marrow-derived dendritic cell, PMID 20405120
Sfpi1 interacts with Irf8 (transcriptional regulation). chromatin immunoprecipitation assays, B cell, follicular lymphoma cell, PMID 18799728
Sfpi1 physically interacts with Irf8 (physical interaction). bimolecular fluorescence complementation, fibroblast, PMID 16183743
Sh3bgrl interacts with Irf8 (physical association; Sh3bgrl dna). chromatin immunoprecipitation array, macrophage, ascites, PMID 21731497
Sirt1 interacts with Irf8 (physical association). anti bait coimmunoprecipitation, macrophage, ascites, PMID 28008797
Slc10a7 interacts with Irf8 (physical association; Slc10a7 dna). chromatin immunoprecipitation array, macrophage, ascites, PMID 21731497
Slc11a1 interacts with Irf8 (physical association; Slc11a1 dna). chromatin immunoprecipitation assays, macrophage, ascites, PMID 18045875
Slc12a6 interacts with Irf8 (physical association; Slc12a6 dna). chromatin immunoprecipitation array, macrophage, ascites, PMID 21731497
Slc15a3 interacts with Irf8 (physical association; Slc15a3 dna). chromatin immunoprecipitation array, macrophage, ascites, PMID 21731497
Slc5a12 interacts with Irf8 (physical association; Slc5a12 dna). chromatin immunoprecipitation array, macrophage, ascites, PMID 21731497
Slitrk1 interacts with Irf8 (physical association; Slitrk1 dna). chromatin immunoprecipitation array, macrophage, ascites, PMID 21731497
Slurp1 interacts with Irf8 (physical association; Slurp1 dna). chromatin immunoprecipitation array, macrophage, ascites, PMID 21731497
Snx10 interacts with Irf8 (physical association; Snx10 dna). chromatin immunoprecipitation array, macrophage, ascites, PMID 21731497
Snx30 interacts with Irf8 (physical association; Snx30 dna). chromatin immunoprecipitation array, macrophage, ascites, PMID 21731497
Socs1 interacts with Irf8 (physical association; Socs1 dna). chromatin immunoprecipitation array, macrophage, ascites, PMID 21731497
Sqstm1 interacts with Irf8 (physical association). coimmunoprecipitation, macrophage, ascites, PMID 19201866; anti tag coimmunoprecipitation, kidney cell line, PMID 19201866
Stambpl1 interacts with Irf8 (physical association; Stambpl1 dna). chromatin immunoprecipitation array, macrophage, ascites, PMID 21731497
Tapbp interacts with Irf8 (physical association; Tapbp dna). chromatin immunoprecipitation array, macrophage, ascites, PMID 21731497
Tapbpl interacts with Irf8 (physical association; Tapbpl dna). chromatin immunoprecipitation array, macrophage, ascites, PMID 21731497
Tas2r138 interacts with Irf8 (physical association; Tas2r138 dna). chromatin immunoprecipitation array, macrophage, ascites, PMID 21731497
Tbrg1 interacts with Irf8 (physical association; Tbrg1 dna). chromatin immunoprecipitation array, macrophage, ascites, PMID 21731497
Tcp1 interacts with Irf8 (physical association; Tcp1 dna). chromatin immunoprecipitation array, macrophage, ascites, PMID 21731497
Tifab interacts with Irf8 (physical association; Tifab dna). chromatin immunoprecipitation array, macrophage, ascites, PMID 21731497
Tle6 interacts with Irf8 (physical association; Tle6 dna). chromatin immunoprecipitation array, macrophage, ascites, PMID 21731497
Tln1 interacts with Irf8 (physical association; Tln1 dna). chromatin immunoprecipitation array, macrophage, ascites, PMID 21731497
Tlr11 interacts with Irf8 (transcriptional regulation; Tlr11 dna). electrophoretic mobility supershift assay, epithelial cell of lung, lung, PMID 19801549; chromatin immunoprecipitation assays, epithelial cell of lung, lung, PMID 19801549
Tlr13 interacts with Irf8 (physical association; Tlr13 dna). chromatin immunoprecipitation array, macrophage, ascites, PMID 21731497
Tlr4 interacts with Irf8 (physical association; Tlr4 dna). chromatin immunoprecipitation assays, macrophage, bone marrow, PMID 16093364; chromatin immunoprecipitation array, macrophage, ascites, PMID 21731497
Tlr9 interacts with Irf8 (physical association; Tlr9 dna). chromatin immunoprecipitation array, macrophage, ascites, PMID 21731497
Tmem168 interacts with Irf8 (physical association; Tmem168 dna). chromatin immunoprecipitation array, macrophage, ascites, PMID 21731497
Tmem18 interacts with Irf8 (physical association; Tmem18 dna). chromatin immunoprecipitation array, macrophage, ascites, PMID 21731497
Tmem229b interacts with Irf8 (physical association; Tmem229b dna). chromatin immunoprecipitation array, macrophage, ascites, PMID 21731497
Tmem39a interacts with Irf8 (physical association; Tmem39a dna). chromatin immunoprecipitation array, macrophage, ascites, PMID 21731497
Tnf interacts with Irf8 (transcriptional regulation; Tnf dna). chromatin immunoprecipitation assays, macrophage, ascites, PMID 18802049
Tnfsf13b interacts with Irf8 (physical association; Tnfsf13b dna). chromatin immunoprecipitation array, macrophage, ascites, PMID 21731497
Tpra1 interacts with Irf8 (physical association; Tpra1 dna). chromatin immunoprecipitation array, macrophage, ascites, PMID 21731497
Traf6 physically interacts with Irf8 (physical interaction). coimmunoprecipitation, peritoneal macrophage, peritoneum, PMID 16484229
Trem2 interacts with Irf8 (physical association; Trem2 dna). chromatin immunoprecipitation array, macrophage, ascites, PMID 21731497
Trem3 interacts with Irf8 (physical association; Trem3 dna). chromatin immunoprecipitation array, macrophage, ascites, PMID 21731497
Trim26 interacts with Irf8 (physical association; Trim26 dna). chromatin immunoprecipitation array, macrophage, ascites, PMID 21731497
Ttc5 interacts with Irf8 (physical association; Ttc5 dna). chromatin immunoprecipitation array, macrophage, ascites, PMID 21731497
Txn2 interacts with Irf8 (physical association; Txn2 dna). chromatin immunoprecipitation array, macrophage, ascites, PMID 21731497
Uso1 interacts with Irf8 (physical association; Uso1 dna). chromatin immunoprecipitation array, macrophage, ascites, PMID 21731497
Usp18 interacts with Irf8 (physical association; Usp18 dna). chromatin immunoprecipitation array, macrophage, ascites, PMID 21731497
Uts2d interacts with Irf8 (physical association; Uts2d dna). chromatin immunoprecipitation array, macrophage, ascites, PMID 21731497
Vmn1r214 interacts with Irf8 (physical association; Vmn1r214 dna). chromatin immunoprecipitation array, macrophage, ascites, PMID 21731497
Vmn1r84 interacts with Irf8 (physical association; Vmn1r84 dna). chromatin immunoprecipitation array, macrophage, ascites, PMID 21731497
Vps26a interacts with Irf8 (physical association; Vps26a dna). chromatin immunoprecipitation array, macrophage, ascites, PMID 21731497
Wasf1 interacts with Irf8 (physical association; Wasf1 dna). chromatin immunoprecipitation array, macrophage, ascites, PMID 21731497
Wipf1 interacts with Irf8 (physical association). chromatin immunoprecipitation array, macrophage, ascites, PMID 21731497
Zbtb32 interacts with Irf8 (physical association; Zbtb32 dna). chromatin immunoprecipitation array, macrophage, ascites, PMID 21731497
Zdhhc6 interacts with Irf8 (physical association; Zdhhc6 dna). chromatin immunoprecipitation array, macrophage, ascites, PMID 21731497
Zeb2 interacts with Irf8 (physical association; Zeb2 dna). chromatin immunoprecipitation array, macrophage, ascites, PMID 21731497
Zfhx4 interacts with Irf8 (physical association; Zfhx4 dna). chromatin immunoprecipitation array, macrophage, ascites, PMID 21731497
Zfp296 interacts with Irf8 (physical association; Zfp296 dna). chromatin immunoprecipitation array, macrophage, ascites, PMID 21731497